# cation transport regulator
KEGG ortholog K06197
Symbol: chaB

## Functional classification
- KEGG Orthology (KO) > Not Included in Pathway or Brite > Poorly characterized > General function prediction only

## Genes in model organisms
- Escherichia coli K-12 MG1655: chaB

## Cross-references
- COG: COG4572
